Pathway figure: The cellular events of N signaling pathway
Paper: An agent-based model of the Notch signaling pathway elucidates three levels of complexity in the determination of developmental patterning. Elaine R. Reynolds, et al. BMC Syst Biol. 2019;13:7. PMC6332573, Fig. 1
Possible Homo sapiens genes, matched automatically to the figure's text: NOTCH1, NOTCH2, NOTCH4, NOTCH3

Caption: The cellular events of N signaling pathway. The steps are (1) N and Dl proteins are transcribed, translated and transported to the cell membrane; (2) Dl undergoes an endocytic processing step to become the ligand for N; (3) the Dl ligand and N receptor interact resulting in a cleavage and endocytosis of a N fragment; (4) A second cleavage releases a N product that is translocated to the nucleus
